Cdc27 (MGI:MGI:102685)
GO-CAM causal activity model. Organism: Mus musculus.

Annotated activities:
- Cdc27 acts causally upstream of or within metaphase/anaphase transition of mitotic cell cycle [sequence orthology: GO_REF:0000008]
Other statements:
- Cdc27 (located in centrosome) [sequence orthology: GO_REF:0000008]
- Cdc27 (located in mitotic spindle) [sequence orthology: GO_REF:0000008]